Organism: Homo sapiens

Regulation collected from pathway and interaction resources:
- BAZ1B+CHEBI:18111+DDX21+DEK+ERCC6+MYBBP1A+MYO1C+SF3B1+SMARCA5 complex activates [this complex] [SIGNOR; PMID 25883140]
- BAZ1B+SMARCA5 complex activates [this complex] [SIGNOR; PMID 16603771]
- BDP1+BRF1+BRF2+TBP complex activates [this complex] [SIGNOR; PMID 9308965]
- GTF3A (Transcription factor IIIA) activates [this complex] [SIGNOR; PMID 9308965]
- GTF3C1+GTF3C2+GTF3C3+GTF3C4+GTF3C5+GTF3C6 complex activates [this complex] [SIGNOR; PMID 9308965]
- MAF1 (Repressor of RNA polymerase III transcription MAF1 homolog) inhibits [this complex] [SIGNOR; PMID 29378333]

Intercellular roles and location: intracellular

Target: CRCP+POLR1C+POLR1D+POLR2E+POLR2F+POLR2H+POLR2K+POLR2L+POLR3A+POLR3B+POLR3C+POLR3D+POLR3E+POLR3F+POLR3G+POLR3H+POLR3K
Identifier: complex of O14802_O15160_O15318_O75575_P05423_P0DPB6_P19388_P52434_P53803_P61218_P62875_Q9BUI4_Q9H1D9_Q9NVU0_Q9NW08_Q9Y2Y1_Q9Y535